RHEA:24894: 5-hydroxyfuranocoumarin 5-O-methyltransferase

Enzyme classification: EC 2.1.1.69, 5-hydroxyfuranocoumarin 5-O-methyltransferase
Equation: 5-hydroxyxanthotoxin + S-adenosyl-L-methionine = isopimpinellin + S-adenosyl-L-homocysteine
Participants:
- 5-hydroxyxanthotoxin [5-hydroxyxanthotoxin(1−)]: CHEBI:78326; formula C12H7O5, charge -1; SMILES COc1c2occc2c([O-])c2ccc(=O)oc12
- S-adenosyl-L-methionine [S-adenosyl-L-methionine zwitterion]: CHEBI:59789; formula C15H23N6O5S, charge 1; SMILES C[S+](CC[C@H]([NH3+])C(=O)[O-])C[C@H]1O[C@@H](n2cnc3c(N)ncnc32)[C@H](O)[C@@H]1O
- isopimpinellin: CHEBI:28853; formula C13H10O5, charge 0; SMILES COc1c2ccoc2c(OC)c2oc(=O)ccc12
- S-adenosyl-L-homocysteine [S-adenosyl-L-homocysteine zwitterion]: CHEBI:57856; formula C14H20N6O5S, charge 0; SMILES Nc1ncnc2c1ncn2[C@@H]1O[C@H](CSCC[C@H]([NH3+])C(=O)[O-])[C@@H](O)[C@H]1O
Reaction SMILES (left to right): COC1=C2/OC=C/C2=C([O-])/C2=C\1OC(=O)/C=C\2.C[S+](CC[C@H]([NH3+])C(=O)[O-])C[C@H]1O[C@@H](N2C=NC3=C2N=CN=C3N)[C@H](O)[C@@H]1O>>CO/C1=C2\OC=C\C2=C(/OC)C2=C1OC(=O)C=C2.NC1=NC=NC2=C1N=CN2[C@@H]1O[C@H](CSCC[C@H]([NH3+])C(=O)[O-])[C@@H](O)[C@H]1O
Status: approved, chemically balanced.
Gene Ontology function: GO:0030752 5-hydroxyfuranocoumarin 5-O-methyltransferase activity
Cross-references: MetaCyc RXN-14041; KEGG R08538
Comment: Published in: "Elicitor-stimulated furanocoumarin biosynthesis in cultured parsley cells - S-adenosyl-L-methionine-bergaptol and S-adenosyl-L-methionine-xanthotoxol O-methyltransferases." Hauffe, K.D., Hahlbrock, K. and Scheel, D. https://doi.org/10.1515/znc-1986-1-234
Specific form of: a 5-hydroxyfurocoumarin + S-adenosyl-L-methionine = a 5-methoxyfurocoumarin + S-adenosyl-L-homocysteine + H(+) (RHEA:18861)

Literature: PMID:30934718
